Gm11690, Ctbp1 mouse PMID:34435359
Organism: Mus musculus
Type: Gene Ontology causal activity model

Activities:
1. activity of Gm11690 [mutant phenotype: PMID 34435359]
   occurs in: spleen [PMID 34435359]
   is causally upstream of or within B cell differentiation [mutant phenotype: PMID 34435359]

2. activity of Gm11690 [direct assay: PMID 34435359]
   occurs in: nucleus [PMID 34435359]

3. protein binding, enabled by Gm11690 [physical interaction: PMID 34435359]
   occurs in: B cell [PMID 34435359]

4. activity of Gm11690 [mutant phenotype: PMID 34435359]
   is causally upstream of or within step 5 (protein ubiquitination) [mutant phenotype: PMID 34435359]

5. protein ubiquitination
   is causally upstream of B cell differentiation [mutant phenotype: PMID 34435359]

6. activity of Gm11690 [mutant phenotype: PMID 34435359]
   is causally upstream of or within step 7 (protein catabolic process) [mutant phenotype: PMID 34435359]

7. protein catabolic process
   input: Ctbp1 [PMID 34435359]
   is causally upstream of B cell differentiation [mutant phenotype: PMID 34435359]

8. activity of Ctbp1 [mutant phenotype: PMID 34435359]
   is causally upstream of or within Notch signaling pathway [mutant phenotype: PMID 34435359]

9. activity of Gm11690 [mutant phenotype: PMID 34435359]
   is causally upstream of or within Notch signaling pathway [mutant phenotype: PMID 34435359]

10. lncRNA binding, enabled by Ctbp1 [direct assay: PMID 34435359]
   Gm11690

Gene products: Ctbp1, Gm11690